An enzyme

## Reaction
  Release of an N-terminal amino acid, Xaa!Yaa-, in which Xaa is preferably Leu, but may be other amino acids including Pro although not Arg or Lys, and Yaa may be Pro. Amino acid amides and methyl esters are also readily hydrolysed, but rates on arylamides are exceedingly low

## Reactions in KEGG
  Cys-Gly + H2O <=> L-Cysteine + Glycine (R00899)
  R-S-Cysteinylglycine + H2O <=> S-Substituted L-cysteine + Glycine (R04951)

## Pathways
  Glutathione metabolism (map00480)
  Metabolic pathways (map01100)

This enzyme is leucyl aminopeptidase.
EC 3.4.11.1
Class: Hydrolases > Acting on peptide bonds (peptidases) > Aminopeptidases
Also called: leucine aminopeptidase; leucyl peptidase; peptidase S; cytosol aminopeptidase; cathepsin III; L-leucine aminopeptidase; leucinaminopeptidase; leucinamide aminopeptidase; FTBL proteins; proteinates FTBL; aminopeptidase II; aminopeptidase III; aminopeptidase I

## Comment
  A zinc enzyme isolated from pig kidney and cattle lens; activated by heavy metal ions. Type example of peptidase family M17.

## Orthologs
  leucyl aminopeptidase (lap, lpqL, K28939)
  cytosol aminopeptidase (LAP3, K11142): human LAP3
  leucyl aminopeptidase (CARP, pepA, K01255): Arabidopsis LAP1, AT4G30910, LAP2; E. coli pepA

## History
  EC 3.4.11.1 created 1961 as EC 3.4.1.1, transferred 1972 to EC 3.4.11.1

## References
  Himmelhoch SR. Leucine aminopeptidase from swine kidney. Methods Enzymol 19:508-513 (1970)
  Delange RJ and Smith EL. Leucine aminopeptidase and other N-terminal exopeptidases. In: Boyer PD (ed). The Enzymes. 3rd ed. Vol. 3. New York: Academic Press; 1971. p. 81-118.
  van Loon-Klaassen LA et al. The primary structure of bovine lens leucine aminopeptidase. Complete amino acid sequence of the N-terminal cyanogen bromide fragment and site of limited tryptic digestion. Biochem Biophys Res Commun 95:334-41 (1980) PMID:7417261
